MNXR161811: Phospholipid: diacylglycerol acyltransferase (18:1(9Z)/16:1(9Z)/16:1(9Z))

Reaction: 1-18:2(9Z,12Z)-2-lysophosphatidylcholine (MNXM1091653) + Triacylglycerol (18:1(9Z)/16:1(9Z)/16:1(9Z)) (MNXM1094216) = Phosphatidylcholine(18:2(9Z,12Z)/16:1(9Z)) (MNXM1093780) + 1,2-Diacyl-sn-glycerol (1-(9Z)-octadecenoyl,2-(9Z)-hexadecenoyl, 18:1(9Z)/16:1(9Z)) (MNXM147343)
Not balanced or not checked.
Compounds:
- 1-18:2(9Z,12Z)-2-lysophosphatidylcholine (MNXM1091653; biggM:1agpc182)
- Triacylglycerol (18:1(9Z)/16:1(9Z)/16:1(9Z)) (MNXM1094216; biggM:tag1819Z1619Z1619Z)
- Phosphatidylcholine(18:2(9Z,12Z)/16:1(9Z)) (MNXM1093780; biggM:pc182n61619Z)
- 1,2-Diacyl-sn-glycerol (1-(9Z)-octadecenoyl,2-(9Z)-hexadecenoyl, 18:1(9Z)/16:1(9Z)) (MNXM147343; biggM:12dgr1819Z1619Z)

The same reaction in each source database:
- BiGG PLDAGAT_OLE_HDE_HDE_PC_8_c (Phospholipid: diacylglycerol acyltransferase (18:1(9Z)/16:1(9Z)/16:1(9Z))): 1-18:2(9Z,12Z)-2-lysophosphatidylcholine + Triacylglycerol (18:1(9Z)/16:1(9Z)/16:1(9Z)) = 1,2-Diacyl-sn-glycerol (1-(9Z)-octadecenoyl,2-(9Z)-hexadecenoyl, 18:1(9Z)/16:1(9Z)) + Phosphatidylcholine(18:2(9Z,12Z)/16:1(9Z))
